Caption: Two species in a microbial community interact with each other by sharing metabolites to fuel each other’s metabolic pathways. Metabolic pathway of species A needs metabolite “e1” that is not synthesized by its own metabolic machinery and needs to be taken up from species B through the environment. Therefore, species A must coexist with species B that synthesizes this metabolite. Components a1, a2, a3, a4, and a5 represent the genes in the metabolic pathway of species A, whereas b1, b2, b3, and b4 are genes in the metabolic pathway of species B. Components e1, e2, e3, e4, and e5 are different intermediate metabolites produced or needed by the two species.
Paper: Understanding Interaction Patterns within Deep-Sea Microbial Communities and Their Potential Applications. Muhammad Zohaib Nawaz, et al. Mar Drugs. 2022 Feb;20(2):108. PMC8874374, F4
Pathway figure: Understanding Interaction Patterns within Deep-Sea Microbial Communities and Their Potential Applications
